A human gene variant entry

Variations
- mutations; OmimVar: 603381

Networks
- Integrin signaling (nt06548)

Diseases
- Spondylocarpotarsal synostosis syndrome (H00499)

This variant is FLNB mutation.
KEGG variant 2317v1, Homo sapiens
Type: Loss of function
Gene: FLNB  filamin B

References
- Krakow D et al. Mutations in the gene encoding filamin B disrupt vertebral segmentation, joint formation and skeletogenesis. Nat Genet 36:405-10 (2004) doi:10.1038/ng1319
- Salian S et al. Seven additional families with spondylocarpotarsal synostosis syndrome with novel biallelic deleterious variants in FLNB. Clin Genet 94:159-164 (2018) doi:10.1111/cge.13252
